Organism: Homo sapiens

Regulation collected from pathway and interaction resources:
- ATM (Serine-protein kinase ATM) acts on [this gene product] [SPIKE; PMID 17525332]
- Binding partners, no direction known: TUSC2 [HINT, SPIKE; PMID 17353931, 33961781, 17145710]

Intercellular roles and location: intracellular

Target: HSPA4L
Identifier: O95757
Protein name: Heat shock 70 kDa protein 4L